Downstream signaling pathway of cytokines sharing the common G chain receptor: IL-2, IL-4, IL-7, IL-9, IL-15, and IL-21
HiJAKing Innate Lymphoid Cells?. Giuseppe Sciumè, et al. Front Immunol. 2017;8:438. PMC5390009, Figure 1

Schematic diagram of the downstream signaling pathway of cytokines sharing the common γ chain receptor: IL-2, IL-4, IL-7, IL-9, IL-15, and IL-21. All depend on the same set of Janus kinases (JAKs), JAK1 and JAK3, but may use a different combination signal transducer and activator of transcription (STATs). When cytokines bind to their respective receptors, JAK–STAT phosphorylation occurs. JAK inhibitors blocking JAK1, JAK3, or both are shown. NK cells and ILC1 depend on IL-15, while ILC2 and lymphoid tissue inducer (LTi)-like cells require IL-7 for development and maintenance. Finally, NCR+ ILC3 subset relies on IL-7 and IL-15.

Possible Homo sapiens genes, matched automatically to the figure's text: STAT1, STAT3, JAK3, IL15RA
